Automatic matches of the figure's words to Homo sapiens gene names (unchecked): STAT3, CCND1, MMP2, ALDH1A1, MMP9, CTNNB1, NANOG, CDH2, CDH1

Caption: JAK/STAT pathway
Paper: Developments in Genetics: Better Management of Ovarian Cancer Patients. Ovidiu-Virgil Maioru, et al. Int J Mol Sci. 2023 Nov;24(21). PMC10647767, F5
Pathway figure: Developments in Genetics: Better Management of Ovarian Cancer Patients
